octanoylglycerol + H2O = octanoate + glycerol + H(+)
Rhea reaction RHEA:48500

Left side:
- octanoylglycerol [monooctanoylglycerol]: CHEBI:88070; formula C11H22O4, charge 0; SMILES *OCC(CO)O*
- H2O [water]: CHEBI:15377; formula H2O, charge 0; SMILES O
Right side:
- octanoate: CHEBI:25646; formula C8H15O2, charge -1; SMILES CCCCCCCC(=O)[O-]
- glycerol: CHEBI:17754; formula C3H8O3, charge 0; SMILES OCC(O)CO
- H(+) [hydron]: CHEBI:15378; formula H, charge 1; SMILES [H+]
Reaction SMILES (left to right): *OCC(CO)O*.[H]O[H]>>CCCCCCCC(=O)[O-].OCC(O)CO.[H+]
Status: approved, chemically balanced.
General form of 1 reaction(s):
- 1-octanoylglycerol + H2O = octanoate + glycerol + H(+) (RHEA:44328)

Enzymes curated in Swiss-Prot (1 proteins, 1 organisms):
- Mycobacterium tuberculosis (strain ATCC 25618 / H37Rv): cut7, Carboxylesterase Culp1 (P9WP43; physiological direction left-to-right; experimental; PMID:20103719)

Literature: PMID:20103719
